Reaction: Prostaglandin H2 <-> Prostaglandin E2 (SABIO-RK)

Homo sapiens: prostaglandin-E synthase (EC 5.3.99.3).
  - Prostaglandin H2 => Prostaglandin E2; recombinant; pH 8, 24 °C; concentration(Reduced glutathione) 0.001 M, Km(Prostaglandin H2) 1.4e-05 M, Vmax 3.167e-06 mol s^-1 g^-1
Homo sapiens: prostaglandin-E synthase (EC 5.3.99.3), PTGES (O14684). Source: Purification and characterization of recombinant microsomal prostaglandin E synthase-1 (PMID 12460774).
  - Prostaglandin H2 => Prostaglandin E2; cofactor Reduced glutathione; recombinant; pH 7; concentration(Prostaglandin H2) 0 to 6e-05 M, Km(Prostaglandin H2) 1.4e-05 ± 6e-06 M, Km(Reduced glutathione) 0.00075 ± 0.00025 M, Vmax 9.167e-05 ± 4.167e-05 mol s^-1 g^-1, concentration(Reduced glutathione) 0 to 0.006 M
  - Prostaglandin H2 => Prostaglandin E2; activated by Dodecylmaltoside; cofactor Reduced glutathione; recombinant; pH 7; concentration(Dodecylmaltoside) 0.0003 M, Vmax 0.0006333 to 0.0007717 ± 0.0001 mol s^-1 g^-1, concentration(Reduced glutathione) 0 to 0.006 M, Km(Prostaglandin H2) 1e-05 ± 1e-06 M, Km(Reduced glutathione) 0.0006 ± 0.0003 M, concentration(Prostaglandin H2) 0 to 6e-05 M
  - Prostaglandin H2 => Prostaglandin E2; activated by Dodecylmaltoside; inhibited by MK-886; cofactor Reduced glutathione
  - Prostaglandin H2 => Prostaglandin E2; inhibited by MK-886; cofactor Reduced glutathione
Homo sapiens: prostaglandin-E synthase (EC 5.3.99.3), PTGES (O14684). Source: Human microsomal prostaglandin E synthase-1: purification, functional characterization, and projection structure determination (PMID 12672824).
  - Prostaglandin H2 => Prostaglandin E2; cofactor Reduced glutathione; rate law Michaelis-Menten; recombinant; pH 7.4, 37 °C; kcat 50 ± 6 s^-1, concentration(Reduced glutathione) 0.0025 M, Km(Prostaglandin H2) 0.00016 ± 4e-05 M, concentration(unknown compound) 0.0005 mg/ml, kcat/Km(Prostaglandin H2) 3.1e+05 M^-1 s^-1, concentration(Prostaglandin H2) 5e-06 to 0.0004 M, Vmax 0.002833 ± 0.0003333 mol s^-1 g^-1
  - Prostaglandin H2 => Prostaglandin E2; cofactor Reduced glutathione; rate law Michaelis-Menten; recombinant; pH 7.4, 37 °C; concentration(Prostaglandin H2) 0.0004 M, kcat 21 ± 1 s^-1, Km(Prostaglandin H2) 0.00071 ± 0.0002 M, concentration(unknown compound) 0.0005 mg/ml, kcat/Km(Prostaglandin H2) 3e+04 M^-1 s^-1, concentration(Reduced glutathione) 0.0001 to 0.01 M
Homo sapiens: prostaglandin-E synthase (EC 5.3.99.3), PTGES (O14684). Source: Structural and functional characterization of human microsomal prostaglandin E synthase-1 by computational modeling and site-directed mutagenesis (PMID 16439136).
  - Prostaglandin H2 => Prostaglandin E2; tissue placenta; recombinant; pH 7.2; Km(Prostaglandin H2) 0.00013 M, Kd(Prostaglandin H2) 2.1e-06 M, concentration(Prostaglandin H2) 1e-06 to 0.0005 M
  - Prostaglandin H2 => Prostaglandin E2; tissue placenta
Homo sapiens: prostaglandin-E synthase (EC 5.3.99.3), PTGES (O14684). Source: Expression and purification of human mPGES-1 in E. coli and identification of inhibitory compounds from a drug-library (PMID 19017494).
  - Prostaglandin H2 => Prostaglandin E2; rate law Michaelis-Menten; recombinant; pH 7, 20 °C; concentration(Prostaglandin H2) 0 to 7e-05 M, Km(Prostaglandin H2) 2.4e-06 ± 2.5e-07 M, Vmax 3.5e-09 ± 8e-11 mol/s, concentration(unknown compound) 0.0005 mg/ml
  - Prostaglandin H2 => Prostaglandin E2; inhibited by Oxacillin
  - Prostaglandin H2 => Prostaglandin E2; inhibited by Dyphylline
Macaca fascicularis: prostaglandin-E synthase (EC 5.3.99.3), PTGES2 (Q9N0A4). Source: Identification and characterization of a novel type of membrane-associated prostaglandin E synthase (PMID 11866447).
  - Prostaglandin H2 => Prostaglandin E2; tissue brain; rate law Michaelis-Menten; recombinant; pH 6.5, 24 °C; kcat/Km(Prostaglandin H2) 6.5e+04 M^-1 s^-1, Km(Prostaglandin H2) 2.8e-05 M, concentration(Prostaglandin H2) 0 to 4e-05 M, Vmax 5.5e-05 mol s^-1 g^-1
Rattus norvegicus: prostaglandin-E synthase (EC 5.3.99.3). Source: Two Types of Microsomal Prostaglandin E Synthase: Glutathione-Dependent and -Independent Prostaglandin E Synthases (PMID 9196052).
  - Prostaglandin H2 => Prostaglandin E2; tissue heart; pH 6, 24 °C; Km(Prostaglandin H2) 8.26e-05 M, concentration(Prostaglandin H2) 4e-05 M
  - Prostaglandin H2 => Prostaglandin E2; tissue heart; concentration(Glutathione) 0.0005 M, pKa 9.1
Rattus norvegicus: prostaglandin-E synthase (EC 5.3.99.3), Ptges3 (P83868). Source: Two Types of Microsomal Prostaglandin E Synthase: Glutathione-Dependent and -Independent Prostaglandin E Synthases (PMID 9196052).
  - Prostaglandin H2 => Prostaglandin E2; tissue vas deferens; pH 6, 24 °C; concentration(Prostaglandin H2) 4e-05 M, Km(Prostaglandin H2) 2.57e-05 M